Pathway: malonyl-CoA biosynthesis
Organism: Pseudomonas putida (strain ATCC 47054 / DSM 6125 / CFBP 8728 / NCIMB 11950 / KT2440)

Class: Lipid metabolism

Sub-pathway: malonyl-CoA from acetyl-CoA
Step 1 of 1: Acetyl-coenzyme A carboxylase carboxyl transferase subunit alpha, gene accA (PP_1607), UniProt Q88MG4, EC 2.1.3.15
  N(6)-carboxybiotinyl-L-lysyl-[protein] + acetyl-CoA = N(6)-biotinyl-L-lysyl-[protein] + malonyl-CoA [RHEA:54728]
  Location: Cytoplasm
  Evidence for the pathway: by sequence model
Step 1 of 1: Acetyl-coenzyme A carboxylase carboxyl transferase subunit beta, gene accD (PP_1996), UniProt Q88LD9, EC 2.1.3.15
  N(6)-carboxybiotinyl-L-lysyl-[protein] + acetyl-CoA = N(6)-biotinyl-L-lysyl-[protein] + malonyl-CoA [RHEA:54728]
  Cofactors: Zn(2+)
  Location: Cytoplasm
  Function: Component of the acetyl coenzyme A carboxylase (ACC) complex. Biotin carboxylase (BC) catalyzes the carboxylation of biotin on its carrier protein (BCCP) and then the CO(2) group is transferred by the transcarboxylase to acetyl-CoA to form malonyl-CoA.
  Evidence for the pathway: by sequence model
